USA300HOU_2534 regulon
Staphylococcus aureus subsp. aureus USA300_TCH1516, Abasy Atlas

Targets (14):
- USA300HOU_2201, acetolactate decarboxylase
- USA300HOU_2202, acetolactate synthase
- cidA (USA300HOU_2533), hypothetical protein
- lrgA (USA300HOU_0273), murein hydrolase regulator LrgA
- Sauraur_010100001099, acetolactate synthase
- Sauraur_010100012414, murein hydrolase regulator LrgA
- Sauraur_010100002585, pyruvate oxidase
- USA300HOU_2532, hypothetical protein
- USA300HOU_2531, pyruvate oxidase
- Sauraur_010100002580, hypothetical membrane protein
- lrgB (USA300HOU_0274), antiholin-like protein LrgB
- Sauraur_010100001094, acetolactate decarboxylase
- Sauraur_010100002575, hypothetical membrane protein
- Sauraur_010100012419, murein hydrolase regulator LrgB
